Murein Recycling in Shigella flexneri 5 str. 8401
Subsystem of iSFV_1184, a genome-scale metabolic model of Shigella flexneri 5 str. 8401. It holds 38 reactions and 29 genes.

reaction | equation | compartment | EC | gene rule | PMID
D-alanine-D-alanine dipeptidase | D-Alanyl-D-alanine + H2O → 2 D-Alanine | cytosol | 3.4.13.22 | SFV_1735 | -
Murein D,D-endopeptidase (murein3px4p) (periplasm) | H2O + Two disacharide linked murein units, tripeptide crosslinked tetrapeptide (A2pm->D-ala) (middle of chain) → Two linked disacharide tetrapeptide and tripeptide murein units (uncrosslinked, middle of chain) | periplasm | - | dacB or mepA or pbpG | -
Murein lytic transglycosylase (murein4p3p) (periplasm) | Two linked disacharide tetrapeptide and tripeptide murein units (uncrosslinked, middle of chain) → N-Acetyl-D-glucosamine(anhydrous)N-Acetylmuramyl-tripeptide + N-Acetyl-D-glucosamine(anhydrous)N-Acetylmuramyl-tetrapeptide | periplasm | - | mltE or yfhD or mltC or slt or mltA or mltB | -
N-Acetyl-D-glucosamine(anhydrous)N-Acetylmuramyl-tripeptide amidase (periplasm) | N-Acetyl-D-glucosamine(anhydrous)N-Acetylmuramyl-tripeptide + H2O → L-alanine-D-glutamate-meso-2,6-diaminoheptanedioate + N-Acetyl-D-glucosamine(anhydrous)N-Acetylmuramic acid | periplasm | - | amiA or SFV_2895 or amiB | -
Tripeptide (LalaDgluMdap) transport via ABC system (periplasm) | L-alanine-D-glutamate-meso-2,6-diaminoheptanedioate [periplasm] + ATP [cytosol] + H2O [cytosol] → L-alanine-D-glutamate-meso-2,6-diaminoheptanedioate [cytosol] + ADP [cytosol] + H+ [cytosol] + Phosphate [cytosol] | several | - | SFV_1831 and oppB and oppC and oppD and oppF | -
L-alanyl-gamma-D-glutamyl-meso-diaminopimelate hydrolase | L-alanine-D-glutamate-meso-2,6-diaminoheptanedioate + H2O → Meso-2,6-Diaminoheptanedioate + L-alanine-D-glutamate | cytosol | - | ycjI | -
L-alanyl-gamma-glutamate epimerase | L-alanine-D-glutamate ⇌ L-alanine-L-glutamate | cytosol | 5.1.1.20 | ycjG | -
L-alanyl-gamma-L-glutamate peptidase | L-alanine-L-glutamate + H2O → L-Alanine + L-Glutamate | cytosol | 3.4.13.18 | pepD | -
UDP-N-acetylmuramate:L-alanyl-gamma-D-glutamyl-meso-diaminopimelate ligase | L-alanine-D-glutamate-meso-2,6-diaminoheptanedioate + ATP + UDP-N-acetylmuramate → ADP + H+ + Phosphate + UDP-N-acetylmuramoyl-L-alanyl-D-gamma-glutamyl-meso-2,6-diaminopimelate | cytosol | - | yjfG | -
GlcNAc-anhMurNAc transport in via proton symport (periplasm) | N-Acetyl-D-glucosamine(anhydrous)N-Acetylmuramic acid [periplasm] + H+ [periplasm] → N-Acetyl-D-glucosamine(anhydrous)N-Acetylmuramic acid [cytosol] + H+ [cytosol] | several | - | ampG | -
N-Acetyl-D-glucosamine(anhydrous)N-Acetylmuramyl beta -1,4-N-acetylglucosaminidase | N-Acetyl-D-glucosamine(anhydrous)N-Acetylmuramic acid + H2O → N-Acetyl-D-glucosamine + 1,6-anhydrous-N-Acetylmuramate | cytosol | - | ycfO | -
N-acetylglucosamine kinase | N-Acetyl-D-glucosamine + ATP → N-Acetyl-D-glucosamine 6-phosphate + ADP + H+ | cytosol | 2.7.1.59 | ycfX | -
1,6-anhydrous-N-Acetylmuramate kinase | 1,6-anhydrous-N-Acetylmuramate + ATP + H2O → N-acetylmuramate 6-phosphate + ADP + H+ | cytosol | - | SFV_1659 | -
GlcNAc-anhMurNAc tripeptide transport in via proton symport (periplasm) | N-Acetyl-D-glucosamine(anhydrous)N-Acetylmuramyl-tripeptide [periplasm] + H+ [periplasm] → N-Acetyl-D-glucosamine(anhydrous)N-Acetylmuramyl-tripeptide [cytosol] + H+ [cytosol] | several | - | ampG | -
N-Acetyl-D-glucosamine(anhydrous)N-Acetylmuramyl-tripeptide amidase | N-Acetyl-D-glucosamine(anhydrous)N-Acetylmuramyl-tripeptide + H2O → L-alanine-D-glutamate-meso-2,6-diaminoheptanedioate + N-Acetyl-D-glucosamine(anhydrous)N-Acetylmuramic acid | cytosol | - | ampD | -
N-Acetyl-D-glucosamine(anhydrous)N-Acetylmuramyl-tripeptide beta -1,4-N-acetylglucosaminidase | N-Acetyl-D-glucosamine(anhydrous)N-Acetylmuramyl-tripeptide + H2O → N-Acetyl-D-glucosamine + 1,6-anhydrous-N-Acetylmuramyl-tripeptide | cytosol | - | ycfO | -
Anhydrous-N-Acetylmuramyl-tripeptide amidase | 1,6-anhydrous-N-Acetylmuramyl-tripeptide + H2O → L-alanine-D-glutamate-meso-2,6-diaminoheptanedioate + 1,6-anhydrous-N-Acetylmuramate | cytosol | - | ampD | -
N-Acetyl-D-glucosamine(anhydrous)N-Acetylmuramyl-tetrapeptide amidase (periplasm) | N-Acetyl-D-glucosamine(anhydrous)N-Acetylmuramyl-tetrapeptide + H2O → L-alanine-D-glutamate-meso-2,6-diaminoheptanedioate-D-alanine + N-Acetyl-D-glucosamine(anhydrous)N-Acetylmuramic acid | periplasm | - | amiA or SFV_2895 or amiB | -
Tetrapeptide L,D-carboxypeptidase (periplasm) | L-alanine-D-glutamate-meso-2,6-diaminoheptanedioate-D-alanine + H2O → L-alanine-D-glutamate-meso-2,6-diaminoheptanedioate + D-Alanine | periplasm | - | - | -
Tetrapeptide (LalaDgluMdapDala) transport via ABC system (periplasm) | L-alanine-D-glutamate-meso-2,6-diaminoheptanedioate-D-alanine [periplasm] + ATP [cytosol] + H2O [cytosol] → L-alanine-D-glutamate-meso-2,6-diaminoheptanedioate-D-alanine [cytosol] + ADP [cytosol] + H+ [cytosol] + Phosphate [cytosol] | several | - | oppA and oppB and oppC and oppD and oppF | -
Tetrapeptide L,D-carboxypeptidase | L-alanine-D-glutamate-meso-2,6-diaminoheptanedioate-D-alanine + H2O → L-alanine-D-glutamate-meso-2,6-diaminoheptanedioate + D-Alanine | cytosol | - | SFV_1201 | -
UDP-N-acetylmuramate:L-alanyl-gamma-D-glutamyl-meso-diaminopimelate-D-alanine ligase | L-alanine-D-glutamate-meso-2,6-diaminoheptanedioate-D-alanine + ATP + UDP-N-acetylmuramate → ADP + H+ + Phosphate + UDP-N-acetylmuramoyl-L-alanyl-D-gamma-glutamyl-meso-2,6-diaminopimelate-D-alanine | cytosol | - | yjfG | -
UDP-N-acetylmuramoyl-L-alanyl-D-gamma-glutamyl-meso-2,6-diaminopimelate-D-alanine L,D-carboxypeptidase | H2O + UDP-N-acetylmuramoyl-L-alanyl-D-gamma-glutamyl-meso-2,6-diaminopimelate-D-alanine → D-Alanine + UDP-N-acetylmuramoyl-L-alanyl-D-gamma-glutamyl-meso-2,6-diaminopimelate | cytosol | - | SFV_1201 | -
N-Acetyl-D-glucosamine(anhydrous)N-Acetylmuramyl-tetrapeptide L,D-carboxypeptidase (periplasmic) | N-Acetyl-D-glucosamine(anhydrous)N-Acetylmuramyl-tetrapeptide + H2O → D-Alanine + N-Acetyl-D-glucosamine(anhydrous)N-Acetylmuramyl-tripeptide | periplasm | - | - | -
GlcNAc-anhMurNAc tetrapeptide transport in via proton symport (periplasm) | N-Acetyl-D-glucosamine(anhydrous)N-Acetylmuramyl-tetrapeptide [periplasm] + H+ [periplasm] → N-Acetyl-D-glucosamine(anhydrous)N-Acetylmuramyl-tetrapeptide [cytosol] + H+ [cytosol] | several | - | ampG | -
N-Acetyl-D-glucosamine(anhydrous)N-Acetylmuramyl-tetrapeptide amidase | N-Acetyl-D-glucosamine(anhydrous)N-Acetylmuramyl-tetrapeptide + H2O → L-alanine-D-glutamate-meso-2,6-diaminoheptanedioate-D-alanine + N-Acetyl-D-glucosamine(anhydrous)N-Acetylmuramic acid | cytosol | - | ampD | -
N-Acetyl-D-glucosamine(anhydrous)N-Acetylmuramyl-tetrapeptide L,D-carboxypeptidase | N-Acetyl-D-glucosamine(anhydrous)N-Acetylmuramyl-tetrapeptide + H2O → D-Alanine + N-Acetyl-D-glucosamine(anhydrous)N-Acetylmuramyl-tripeptide | cytosol | - | SFV_1201 | -
N-Acetyl-D-glucosamine(anhydrous)N-Acetylmuramyl-tetrapeptide beta -1,4-N-acetylglucosaminidase | N-Acetyl-D-glucosamine(anhydrous)N-Acetylmuramyl-tetrapeptide + H2O → N-Acetyl-D-glucosamine + 1,6-anhydrous-N-Acetylmuramyl-tetrapeptide | cytosol | - | ycfO | -
Anhydrous-N-Acetylmuramyl-tetrapeptide amidase | 1,6-anhydrous-N-Acetylmuramyl-tetrapeptide + H2O → L-alanine-D-glutamate-meso-2,6-diaminoheptanedioate-D-alanine + 1,6-anhydrous-N-Acetylmuramate | cytosol | - | ampD | -
Anhydrous-N-Acetylmuramyl-tetrapeptide L,D-carboxypeptidase | 1,6-anhydrous-N-Acetylmuramyl-tetrapeptide + H2O → D-Alanine + 1,6-anhydrous-N-Acetylmuramyl-tripeptide | cytosol | - | SFV_1201 | -
Murein D,D-endopeptidase (murein5px4p) (periplasm) | H2O + Two disacharide linked murein units, pentapeptide crosslinked tetrapeptide (A2pm->D-ala) (middle of chain) → Two linked disacharide pentapeptide and tetrapeptide murein units (uncrosslinked, middle of chain) | periplasm | - | dacB or mepA or pbpG | -
Murein D,D-endopeptidase (murein4px4px4p) (periplasm) | H2O + Three disacharide linked murein units (tetrapeptide crosslinked tetrapeptide (A2pm->D-ala) & tetrapeptide corsslinked tetrapeptide (A2pm->D-ala)) (middle of chain) → Three disacharide linked murein units (tetrapeptide crosslinked tetrapeptide (A2pm->D-ala), one uncrosslinked tetrapaptide) (middle of chain) | periplasm | - | dacB or mepA or pbpG | -
Murein lytic transglycosylase (murein4px4p4p) (periplasm) | Three disacharide linked murein units (tetrapeptide crosslinked tetrapeptide (A2pm->D-ala), one uncrosslinked tetrapaptide) (middle of chain) → N-Acetyl-D-glucosamine(anhydrous)N-Acetylmuramyl-tetrapeptide + Two disacharide linked murein units, tetrapeptide corsslinked tetrapeptide (A2pm->D-ala) (middle of chain) | periplasm | - | mltB or mltE or mltC or yfhD or slt or mltA | -
Murein D,D-endopeptidase (murein4px4p) (periplasm) | H2O + Two disacharide linked murein units, tetrapeptide corsslinked tetrapeptide (A2pm->D-ala) (middle of chain) → Two linked disacharide tetrapeptide murein units (uncrosslinked, middle of chain) | periplasm | - | dacB or mepA or pbpG | -
Murein lytic transglycosylase (murein4p4p) (periplasm) | Two linked disacharide tetrapeptide murein units (uncrosslinked, middle of chain) → 2 N-Acetyl-D-glucosamine(anhydrous)N-Acetylmuramyl-tetrapeptide | periplasm | - | yfhD or mltC or slt or mltA or mltB or mltE | -
Murein L,D-endopeptidase (murein3px3p) (periplasm) | H2O + Two disacharide linked murein units, tripeptide crosslinked tripeptide (A2pm->A2pm) (middle of chain) → Two linked disacharide tripeptide murein units (uncrosslinked, middle of chain) | periplasm | - | - | -
Murein lytic transglycosylase (murein3p3p) (periplasm) | Two linked disacharide tripeptide murein units (uncrosslinked, middle of chain) → 2 N-Acetyl-D-glucosamine(anhydrous)N-Acetylmuramyl-tripeptide | periplasm | - | mltE or mltC or yfhD or slt or mltA or mltB | -
Murein L,D-endopeptidase (murein5px3p) (periplasm) | H2O + Two disacharide linked murein units, pentapeptide corsslinked tripeptide (A2pm->A2pm) (middle of chain) → Two linked disacharide pentapeptide and tripeptide murein units (uncrosslinked, middle of chain) | periplasm | - | - | -